PLK3: pathway-derived functional interactions
Reactome functional interaction network. Organism: Homo sapiens.

- PLK3 acts on [activation, catalysis] CDC25C, TP53.
- PLK3 acts on [activation] CHEK2, TP73.
- PLK3 is acted on by [expression control] CTCF, RAD21, TFAP2A, TFAP2C.